Lipid Metabolism:Glycerolipid metabolism in an organism that the file does not name
Subsystem of OptFlux repository model iCY1106, a genome-scale metabolic model of an organism that the file does not name. It holds 20 reactions and 27 genes.

1. aldehyde dehydrogenase (NAD[m] +), EC 1.2.1.3
   nad+ + H2O + d-glyceraldehyde ⇌ NADH + 2 H+ + d-glycerate  (mitochondrion)
   Genes: (MA-173-218) or (MA-184-103)

2. alpha-galactosidase?, EC 3.2.1.22
   H2O + Digalactosyl-diacylglycerol → d-galactose + 1,2-Diacyl-3-beta-D-galactosyl-sn-glycerol  (extracellular)
   Genes: MA-297-232

3. aldehyde dehydrogenase (NAD[c] +), EC 1.2.1.3
   H2O + nad+ + d-glyceraldehyde ⇌ 2 H+ + NADH + d-glycerate  (cytoplasm)
   Genes: (MA-073-414) or (MA-115-3) or (MA-090-227) or (MA-173-218)

4. NADP-dependent alcohol dehydrogenase/Glycerol dehydrogenase, EC 1.1.1.2, 1.1.1.72
   NADP+ + glycerol ⇌ H+ + NADPH + d-glyceraldehyde  (cytoplasm)
   Genes: (MA-139-187) or (MA-189-159) or (MA-139-226) or (MA-139-258) or (MA-073-100)

5. Glycerol kinase, EC 2.7.1.30
   adenosine 5'-triphosphate + glycerol → adenosine 5'-diphosphate + glycerol 3-phosphate  (cytoplasm)
   Genes: MA-173-168

6. glycerol-1-phosphatase, EC 3.1.3.21
   H2O + glycerol 3-phosphate → orthophosphate + glycerol  (cytoplasm)
   Genes: MA-162-112

7. Glycerol dehydrogenase, EC 1.1.1.6
   nad+ + glycerol → H+ + NADH + glycerone  (cytoplasm)
   Genes: MA-189-159

8. glycerone-phosphate O-acyltransferase, EC 2.3.1.15
   3 H+ + 0.158 hexadecanoyl-coa + 0.064 octadecanoyl-coa + 0.0118 Eicosanoyl-CoA + 0.034 Docosanoyl-CoA + 0.311 octadecenoyl-coa + 0.101 linoleoyl-CoA + 0.1062 gamma-Linolenoyl-CoA + 0.202 Arachidonyl-CoA + glycerol 3-phosphate + 0.006 Icosenoyl-CoA + 0.007 (11Z,14Z)-Icosadienoyl-CoA → CoA + 1-acyl-sn-glycerol 3-phosphate  (cytoplasm)
   Genes: (MA-213-610) or (MA-090-266) or (MA-334-97)

9. lysophosphatidic acid-acyltransferase, EC 2.3.1.51
   0.158 hexadecanoyl-coa + 0.064 octadecanoyl-coa + 0.0118 Eicosanoyl-CoA + 0.034 Docosanoyl-CoA + 0.311 octadecenoyl-coa + 0.101 linoleoyl-CoA + 0.1062 gamma-Linolenoyl-CoA + 0.202 Arachidonyl-CoA + 0.006 Icosenoyl-CoA + 0.007 (11Z,14Z)-Icosadienoyl-CoA + 1-acyl-sn-glycerol 3-phosphate → CoA + phosphatidate  (cytoplasm)
   Genes: (MA-182-87) or (MA-184-185)

10. Diacylglycerol pyrophosphate phosphatase, EC 3.1.3.4
   H2O + phosphatidate → 2 H+ + orthophosphate + 1,2-Diacyl-sn-glycerol  (cytoplasm)
   Genes: MA-195-2

11. triacylglycerol lipase, EC 3.1.1.3
   H+ + H2O + 1,2-Diacyl-sn-glycerol → 0.266 Palmitic acid + 0.165 octadecanoate + 0.0026 Icosanoic acid + 0.045 Docosanoic acid + 0.036 c240 + 1-monoglycerides + 0.217 octadecenoate + 0.054 linoleate + 0.0234 gamma-Linolenic acid + 0.032 Icosadienoic acid + 0.159 arachidonic acid  (cytoplasm)
   Genes: (MA-073-506) or (MA-073-185) or (MA-323-65) or (MA-101-415) or (MA-213-627)

12. Phospholipid diacylglycerol acyltransferase, EC 2.3.1.158
   1,2-Diacyl-sn-glycerol + phosphatidylcholine → triacylglycerol + 1-acylglycerophosphocholine  (cytoplasm)
   Genes: MA-210-42

13. triacylglycerol lipase, EC 3.1.1.3
   H2O + triacylglycerol → H+ + 1,2-Diacyl-sn-glycerol + 0.237 Palmitic acid + 0.087 octadecanoate + 0.0035 Icosanoic acid + 0.058 Docosanoic acid + 0.017 c240 + 0.183 octadecenoate + 0.085 linoleate + 0.0315 gamma-Linolenic acid + 0.012 Eicosenoic acid + 0.006 Icosadienoic acid + 0.28 arachidonic acid  (cytoplasm)
   Genes: (MA-073-506) or (MA-073-185) or (MA-323-65) or (MA-101-415) or (MA-213-627)

14. Phospholipid diacylglycerol acyltransferase, EC 2.3.1.158
   1,2-Diacyl-sn-glycerol + phosphatidylamine → triacylglycerol + x  (cytoplasm)
   Genes: MA-210-42

15. Phospholipid diacylglycerol acyltransferase, EC 2.3.1.158
   1,2-Diacyl-sn-glycerol + x → H+ + triacylglycerol + x  (cytoplasm)
   Genes: MA-210-42

16. Phospholipid diacylglycerol acyltransferase, EC 2.3.1.158
   1,2-Diacyl-sn-glycerol + phosphatidylethanolamine → triacylglycerol + l-lysophosphatidylethanolamine  (cytoplasm)
   Genes: MA-210-42

17. Phospholipid diacylglycerol acyltransferase, EC 2.3.1.158
   1,2-Diacyl-sn-glycerol + phosphatidylglycerol → triacylglycerol + x  (cytoplasm)
   Genes: MA-210-42

18. Phospholipid diacylglycerol acyltransferase, EC 2.3.1.158
   1,2-Diacyl-sn-glycerol + x → H+ + triacylglycerol + x  (cytoplasm)
   Genes: MA-210-42

19. Phospholipid diacylglycerol acyltransferase, EC 2.3.1.158
   1,2-Diacyl-sn-glycerol + phosphatidylserine → triacylglycerol + x  (cytoplasm)
   Genes: MA-210-42

20. Diacylglycerol O-acyltransferase, EC 2.3.1.20
   1,2-Diacyl-sn-glycerol + 0.237 hexadecanoyl-coa + 0.087 octadecanoyl-coa + 0.0035 Eicosanoyl-CoA + 0.058 Docosanoyl-CoA + 0.017 Tetracosanoyl-CoA + 0.183 octadecenoyl-coa + 0.085 linoleoyl-CoA + 0.0315 gamma-Linolenoyl-CoA + 0.28 Arachidonyl-CoA + 0.012 Icosenoyl-CoA + 0.006 (11Z,14Z)-Icosadienoyl-CoA → CoA + triacylglycerol  (cytoplasm)
   Genes: (MA-162-300) or (MA-189-248)